Automatic matches of the figure's words to Homo sapiens gene names (unchecked): PTEN, PML, TSC2, TSC1, MTOR, ATG13, LAMP2, MLST8, BCL2, ATG3, ATG12, ATG5, ATG7, ATG10

Caption: The initiation of autophagy is controlled by the ULK1 kinase complex that integrates stress signals from mTORC1. When mTORC1 kinase activity is inhibited, autophagosome formation can occur from the phagophore and involves vacuolar sorting protein 34 (Vps34), a class III phosphoinositide 3-kinase (PI3K), that forms a complex with Beclin 1. Beclin 1 interacts with factors (Ambra, Bif1, Bcl-2) that modulate its binding to Vps34 whose lipid kinase activity is essential for autophagy. In addition to these two complexes, autophagosome formation requires the participation of two ubiquitin-like protein (Atg12 and LC3) conjugation systems that are essential for the formation of the phagophore. In addition, the LC3 system is required for autophagosome transport and maturation. Mature autophagosomes fuse their external membranes with those from lysosomes to degrade their cargo, and recycle essential biomolecules. Autophagy can be inhibited by drugs that target early or late stages in the pathway. Chloroquine (CQ) and hydroxychloroquine (HCQ) inhibit autophagy at a late stage by blocking lysosomal acidification resulting in an inability to digest its engulfed cargo.
Paper: The Role of Autophagy in Cancer: Therapeutic Implications. Zhineng J. Yang, et al. Mol Cancer Ther. ;10(9):1533-1541. PMC3170456, F1
Pathway figure: Autophagy in Cancer: Therapeutic Implications
